WP4349 (SBML model, repository egonw/lipidmaps-wp-curation)
Converted automatically from a diagram. The converter did not recognize some arrows, so a reaction below may stand for an inhibition or another kind of link.

Publication: PMID 20923771

This pathway is inspired by the LIPID MAPS>Eicosanoids Pathway expended pathway display [https://lipidmaps.org/pathway/pathways_maps] and extended with the bottom left side of Figure 1 from Dennis and Norris (2015 [https://www.ncbi.nlm.nih.gov/pubmed/26139350]). Eicosanoids are a large group of compounds metabolised from arachidonic acid (AA), either via cyclooxygenases (COX)[https://www.wikipathways.org/index.php/Pathway:WP4347], lipooxygenases(LOX)[https://www.wikipathways.org/index.php/Pathway:WP4348], or cytochrome P450 monooxygenases (CYP)[https://www.wikipathways.org/index.php/Pathway:WP4349]. This pathway visualises the third route, via CYP.
Orange boxes represent peroxisome-proliferator activating receptors (PPARs) potentially activated by the eicosanoids.
[CATALYSIS:idbf713d70] Invalid interaction type. [STIMULATION:d5d14] Invalid interaction type. [STIMULATION:b6edb] Invalid interaction type. [STIMULATION:id807d2b62] Invalid interaction type. [STIMULATION:a52d6] Invalid interaction type. [PositiveInfluenceReaction:idbf713d70] Reaction should contain only one reactant and one product. [Complex:d5816] Empty element is invalid [Complex:ce040] Empty element is invalid


Species
- Cyp2c37: symbol species_0; initial 0; GeneID 13096
- Cyp4f14: symbol species_1; initial 0; GeneID 64385
- 16-HETE: symbol species_2; initial 0
- Cyp4a12b: symbol species_3; initial 0; GeneID 13118
- dc2de: symbol species_4; initial 0
- 5,6-DiHETrE: symbol species_5; initial 0
- Cyp2c40: symbol species_6; initial 0; GeneID 13099
- PPAR alpha: symbol species_7; initial 0; UniProt P23204 Ppara. AKA Peroxisome proliferator-activated receptor alpha
- 18-HETE: symbol species_8; initial 0
- 8,9-DiHETrE: symbol species_9; initial 0
- Ephx2: symbol species_10; initial 0; GeneID 13850
- Cyp4a10: symbol species_11; initial 0; GeneID 13117
- 20-HETE: symbol species_12; initial 0
- 19-HETE: symbol species_13; initial 0
- f0a78: symbol species_14; initial 0
- Cyp4a12a: symbol species_15; initial 0; GeneID 277753
- Cyp2c29: symbol species_16; initial 0; GeneID 13095
- Arachidonic acid: symbol species_17; initial 0
- 17-HETE: symbol species_18; initial 0
- PPAR gamma: symbol species_19; initial 0; UniProt P37238 Pparg. AKA Peroxisome proliferator-activated receptor gamma
- 8,9-EpETrE: symbol species_20; initial 0
- cda99: symbol species_21; initial 0
- Cyp2j5: symbol species_22; initial 0; GeneID 13109
- 11,12-DiHETrE: symbol species_23; initial 0
- Cyp2c38: symbol species_24; initial 0; GeneID 13097
- Cyp2c44: symbol species_25; initial 0; GeneID 226143
- 11,12-EpETrE: symbol species_26; initial 0
- 5,6-EpETrE: symbol species_27; initial 0
- 14,15-EpETrE: symbol species_28; initial 0
- Cyp2c55: symbol species_29; initial 0; GeneID 72082
- Cyp2c54: symbol species_30; initial 0; GeneID 404195
- Cyp2c39: symbol species_31; initial 0; GeneID 13098
- 14,15-DiHETrE: symbol species_32; initial 0
- Cyp4f18: symbol species_33; initial 0; GeneID 72054

Reactions
1. idde5d8fc1 (biochemical reaction): Arachidonic acid => 18-HETE
   catalyst: f0a78
2. b6edb: 14,15-EpETrE => dc2de
   PMID 26139350
3. idbdbcda3d (biochemical reaction): Arachidonic acid => 8,9-EpETrE
   catalyst: cda99
4. id5d139890 (biochemical reaction): Arachidonic acid => 20-HETE
   catalyst: f0a78
5. d5d14: 11,12-EpETrE => dc2de
   PMID 26139350
6. idddc31b27 (biochemical reaction): 14,15-EpETrE => 14,15-DiHETrE
   catalyst: Ephx2
7. id322f45ac (biochemical reaction): Arachidonic acid => 19-HETE
   catalyst: f0a78
8. id650f47f7 (biochemical reaction): Arachidonic acid => 14,15-EpETrE
   catalyst: cda99
9. id918cf136 (biochemical reaction): 5,6-EpETrE => 5,6-DiHETrE
   catalyst: Ephx2
10. idf1b93507 (biochemical reaction): Arachidonic acid => 5,6-EpETrE
   catalyst: cda99
11. id2865297d (biochemical reaction): 8,9-EpETrE => 8,9-DiHETrE
   catalyst: Ephx2
12. id4909f39f (biochemical reaction): Arachidonic acid => 17-HETE
   catalyst: f0a78
13. a52d6: 8,9-EpETrE => dc2de
   PMID 26139350
14. id9fe5070c (biochemical reaction): 11,12-EpETrE => 11,12-DiHETrE
   catalyst: Ephx2
15. iddc59d892 (biochemical reaction): Arachidonic acid => 16-HETE
   catalyst: f0a78
16. idbf713d70: Arachidonic acid => 11,12-EpETrE
   catalyst: cda99
17. id807d2b62: 5,6-EpETrE => dc2de
   PMID 26139350